Pathway figure: Proposed hypothesis or pathway
Paper: Low-pH-induced apoptosis: role of endoplasmic reticulum stress-induced calcium permeability and mitochondria-dependent signaling. Vishal Sharma, et al. Cell Stress Chaperones. 2015 May;20(3):431-440. PMC4406939, F8
Possible Homo sapiens genes, matched automatically to the figure's text: NFKB1, CASP10, CASP12, TP53, BAX, CASP3, CASP4, CASP2, CASP8, CASP9, CASP1, CASP14, CASP7, CASP5, CASP6
